A KEGG ortholog group

Functional classification:
* KEGG Orthology (KO) > Not Included in Pathway or Brite > Unclassified: metabolism > Enzymes with EC numbers
* Enzymes > 2. Transferases > 2.7  Transferring phosphorus-containing groups > 2.7.11  Protein-serine/threonine kinases > 2.7.11.26  this ortholog

Name of this ortholog: tau-protein kinase
KEGG ortholog K05960
EC: 2.7.11.26

Genes in model organisms:
* Drosophila melanogaster (fruit fly): par-1

Cross-references:
* GO: 0050321

References:
* Li G et al. Casein kinase 1 delta phosphorylates tau and disrupts its binding to microtubules. J Biol Chem 279:15938-45 (2004) doi:10.1074/jbc.M314116200
